MNXR145978: Phosphatidylglycerophosphate transport via ABC system (n-C18:0, periplasm)

Reaction: H(+) (MNXM1) [side 1] + ADP (MNXM40333) [side 1] + Phosphatidylglycerophosphate (dioctadecanoyl, n-C18:0) (MNXM739997) [side 2] + phosphate (MNXM9) [side 1] = ATP (MNXM3) [side 1] + Phosphatidylglycerophosphate (dioctadecanoyl, n-C18:0) (MNXM739997) [side 1] + H2O (WATER) [side 1]
Mass and charge balanced. Transport between compartments.
Compounds:
- H(+) (MNXM1; mnx:PROTON), H, charge 1, SMILES [H+]
- ADP (MNXM40333; chebi:456216), C10H12N5O10P2, charge -3, SMILES NC1=NC=NC2=C1N=CN2[C@@H]1O[C@H](COP(=O)([O-])OP(=O)([O-])[O-])[C@@H](O)[C@H]1O
- Phosphatidylglycerophosphate (dioctadecanoyl, n-C18:0) (MNXM739997; biggM:pgp180), C42H82O13P2, charge -2, SMILES CCCCCCCCCCCCCCCCCC(=O)OCC(COP(=O)([O-])OCC(O)COP(=O)([O-])O)OC(=O)CCCCCCCCCCCCCCCCC
- phosphate (MNXM9; chebi:43474), HO4P, charge -2, SMILES [H]OP(=O)([O-])[O-]
- ATP (MNXM3; chebi:30616), C10H12N5O13P3, charge -4, SMILES NC1=NC=NC2=C1N=CN2[C@@H]1O[C@H](COP(=O)([O-])OP(=O)([O-])OP(=O)([O-])[O-])[C@@H](O)[C@H]1O
- H2O (WATER; mnx:WATER), H2O, charge 0, SMILES [H]O[H]

The same reaction in each source database:
- BiGG PGP180abcpp (Phosphatidylglycerophosphate transport via ABC system (n-C18:0, periplasm)): ADP C10H12N5O10P2 [cytosol] + H+ [cytosol] + Phosphate [cytosol] + Phosphatidylglycerophosphate (dioctadecanoyl, n-C18:0) [periplasm] = ATP C10H12N5O13P3 [cytosol] + H2O H2O [cytosol] + Phosphatidylglycerophosphate (dioctadecanoyl, n-C18:0) [cytosol]
